glycerol and glycerol-3-p uptake and utilization in an organism that the file does not name
Subsystem of OptFlux repository model iSR432, a genome-scale metabolic model of an organism that the file does not name. It holds 3 reactions.

reaction | equation | compartment | EC | gene rule | PMID
GLYK: glycerolkinase | ATP C10H12N5O13P3 + Glycerol → ADP C10H12N5O10P2 + Glycerol 3-phosphate + H+ | cytosol | 2.7.1.30 | - | -
G3PD2: glycerol-3-phosphatedehydrogenase(NADP) | Glycerol 3-phosphate + Nicotinamide adenine dinucleotide phosphate ⇌ Dihydroxyacetone phosphate + H+ + Nicotinamide adenine dinucleotide phosphate - reduced | cytosol | 1.1.1.94 | - | -
G3PD1: glycerol-3-phosphatedehydrogenase(NAD) | Glycerol 3-phosphate + Nicotinamide adenine dinucleotide ⇌ Dihydroxyacetone phosphate + H+ + Nicotinamide adenine dinucleotide - reduced | cytosol | 1.1.1.94 | - | -